Caption: Baseline metabolomic profiles: AC have prominent sugar metabolism whereas EC exhibit strong purine and amino acid metabolism. The relationship of metabolite abundance between AC and EC during baseline conditions (NX + Glc) using two different pathway analyses. (a) Overview of metabolites highly abundant in AC (red) and EC (blue) embedded in their metabolic pathways using MetaboAnalyst (v.4.0) and KEGG metabolic pathways tool. The size of the circles represents the fold change with dark and light colors depicting significant and non-significant differences respectively. Purple lines represent carbohydrate metabolism, red lines nucleotide metabolism, dark green lines lipid metabolism, orange: amino acid metabolism. n = 4. (b) Heatmap shows the major metabolic pathway activity in different cell types, AC (red) and EC (blue), relative to each other. The -Log10(P) value for each pathway was calculated using the MetaboAnalyst v.4.0 enrichment analysis tool. n = 4.
Paper: Cell-specific metabolomic responses to injury: novel insights into blood-brain barrier modulation. Sheng-Fu Huang, et al. Sci Rep. 2020;10:7760. PMC7210983, Figure 2
Pathway figure: Baseline metabolomic profiles: AC have prominent sugar metabolism whereas EC exhibit strong purine and amino acid metabolism
